Organism: Thermococcus gammatolerans EJ3
Source: RegPrecise 3
Regulator type: Transcription factor
Regulation mode: repressor
Size: 4 genes in 3 operons
Method: comparative genomics reconstruction; positions are relative to the first gene's start codon

Regulated operons:
Operon thiB
  Site: AAAACCGCGTTTT at -16 (score 4.5)
  thiB (TGAM_1706): Thiamin ABC transporter, substrate-binding component
Operon thiC
  Sites: AAAACTAAGTTTT at -62 (score 5.6); AAAACTTTGTTAT at -41 (score 5.2)
  thiC (TGAM_1269): Thiamin biosynthesis protein ThiC
Operon thi4-thiDN
  Sites: ATAACAAAGTTTT at -66 (score 5.2); AAAACTTAGTTTT at -45 (score 5.6)
  thi4 (TGAM_1270): Thiazole biosynthetic enzyme Thi4
  thiDN (TGAM_1271): Phosphomethylpyrimidine kinase (EC 2.7.4.7) / Thiamin-phosphate synthase ThiN (EC 2.5.1.3)

Regulon: ThiR regulon
Biological process: Thiamine transport; Thiamine biosynthesis
Effector: Thiamine phosphate
Regulator family: [Other]
Regulator locus tag: TGAM_2087
Regulog: ThiR - Thermococcales
